S-(mercaptomethyl)-L-cysteine (cpd31722) in ModelSEED biochemistry

formula C4H9NO2S2, charge 0, mass 167.241; SMILES [NH3+][C@@H](CSCS)C(=O)[O-]; InChIKey VOGYCJZGORDPOR-VKHMYHEASA-N

Synonyms: S-(sulfanylmethyl)-L-cysteine

MetaCyc CPD-19493

Formed in:
- Djenkolate <=> Dehydroalanine + S-(mercaptomethyl)-L-cysteine (rxn44489)
- H2O + Djenkolate <=> NH3 + Pyruvate + S-(mercaptomethyl)-L-cysteine (rxn45781)